RHEA:72703: UMP(out) + UDP-alpha-D-galactose(in) = UMP(in) + UDP-alpha-D-galactose(out)

Participants:
- UMP [uridine 5'-monophosphate(2−)] (outside): CHEBI:57865; formula C9H11N2O9P, charge -2; SMILES O=c1ccn([C@@H]2O[C@H](COP(=O)([O-])[O-])[C@@H](O)[C@H]2O)c(=O)[nH]1
- UDP-alpha-D-galactose [UDP-α-D-galactose(2−)] (inside): CHEBI:66914; formula C15H22N2O17P2, charge -2; SMILES O=c1ccn([C@@H]2O[C@H](COP(=O)([O-])OP(=O)([O-])O[C@H]3O[C@H](CO)[C@H](O)[C@H](O)[C@H]3O)[C@@H](O)[C@H]2O)c(=O)[nH]1
- UMP [uridine 5'-monophosphate(2−)] (inside): CHEBI:57865; formula C9H11N2O9P, charge -2; SMILES O=c1ccn([C@@H]2O[C@H](COP(=O)([O-])[O-])[C@@H](O)[C@H]2O)c(=O)[nH]1
- UDP-alpha-D-galactose [UDP-α-D-galactose(2−)] (outside): CHEBI:66914; formula C15H22N2O17P2, charge -2; SMILES O=c1ccn([C@@H]2O[C@H](COP(=O)([O-])OP(=O)([O-])O[C@H]3O[C@H](CO)[C@H](O)[C@H](O)[C@H]3O)[C@@H](O)[C@H]2O)c(=O)[nH]1
Reaction SMILES (left to right): O=C1C=CN([C@@H]2O[C@H](COP(=O)([O-])[O-])[C@@H](O)[C@H]2O)C(=O)N1.O=C1C=CN([C@@H]2O[C@H](COP(=O)([O-])OP(=O)([O-])O[C@H]3O[C@H](CO)[C@H](O)[C@H](O)[C@H]3O)[C@@H](O)[C@H]2O)C(=O)N1>>O=C1C=CN([C@@H]2O[C@H](COP(=O)([O-])[O-])[C@@H](O)[C@H]2O)C(=O)N1.O=C1C=CN([C@@H]2O[C@H](COP(=O)([O-])OP(=O)([O-])O[C@H]3O[C@H](CO)[C@H](O)[C@H](O)[C@H]3O)[C@@H](O)[C@H]2O)C(=O)N1
Status: approved, transport across a membrane, chemically balanced.

Enzymes curated in Swiss-Prot (6 proteins, 4 organisms):
- Homo sapiens (Human): SLC35A2, UDP-galactose translocator (P78381; experimental; PMID:12682060, PMID:9010752); SLC35D1, Nucleotide sugar transporter SLC35D1 (Q9NTN3; experimental; PMID:31423530)
- Bos taurus (Bovine): SLC35A2, UDP-galactose translocator (Q58DA6; by similarity)
- Canis lupus familiaris (Dog) (Canis familiaris): SLC35A2, UDP-galactose translocator (Q8WMS0; by similarity)
- Mus musculus (Mouse): Slc35d1, Nucleotide sugar transporter SLC35D1 (A2AKQ0; by similarity); Slc35a2, UDP-galactose translocator (Q9R0M8; by similarity)

Literature: PMID:17599910, PMID:12682060, PMID:31423530, PMID:12759756
